# LiuR regulon

Organism: Alcanivorax borkumensis SK2
Source: RegPrecise 3
Regulator type: Transcription factor
Regulation mode: repressor
Size: 7 genes in 2 operons
Method: comparative genomics reconstruction; positions are relative to the first gene's start codon

Regulated operons:
Operon fabG
  Site: GTTTACCCTAAGGTAAAT at -16 (score 5.1)
  fabG (ABO_1713): 3-oxoacyl-[acyl-carrier protein] reductase (EC 1.1.1.100)
Operon liuR-liuA-liuB-liuC-liuD-aacS
  Site: CTTTACGTTAACGTAAAC at -36 (score 6.5)
  liuR (ABO_1241): Predicted transcriptional regulator LiuR of leucine degradation pathway, MerR family
  liuA (ABO_1240): Isovaleryl-CoA dehydrogenase (EC 1.3.99.10); Acyl-CoA dehydrogenase, short-chain specific (EC 1.3.99.2)
  liuB (ABO_1239): Methylcrotonyl-CoA carboxylase carboxyl transferase subunit (EC 6.4.1.4)
  liuC (ABO_1238): Methylglutaconyl-CoA hydratase (EC 4.2.1.18)
  liuD (ABO_1237): Methylcrotonyl-CoA carboxylase biotin-containing subunit (EC 6.4.1.4)
  aacS (ABO_1236): Acetoacetyl-CoA synthetase (EC 6.2.1.16)

Biological process: Branched-chain amino acid degradation
Regulator family: MerR
Regulator locus tag: ABO_1241
Regulog: LiuR - Oceanospirillales/Alteromonadales
